Relations of Homo sapiens TBC1D24 in Comparative Toxicogenomics Database, through Pathway Commons
This database curates links between chemicals and genes. Its gene-to-gene pairs are inferred by rule, often only because both genes are linked to the same chemical, so the cited papers may not show a direct effect.

TBC1D24 has its expression controlled by NOG [PMID 27188386].
TBC1D24 has its state changed by OGA.
TBC1D24 is affected by 17beta-estradiol [PMID 20106945, 21632981, 31614463]; 2-palmitoylglycerol [PMID 37199045]; Arsenic [PMID 25304211, 31135185]; CGP 52608 [PMID 28238834]; Copper [PMID 20971185]; FR900359 [PMID 37730182]; N(alpha)-methyl-L-tryptophan [PMID 31054353]; Resveratrol [PMID 23557933]; aflatoxin B1 [PMID 27153756]; all-trans-retinoic acid [PMID 33167477]; aristolochic acid A [PMID 33212167]; benzo[a]pyrene [PMID 20064835, 26238291, 27901495]; benzo[a]pyrene diol epoxide I [PMID 26238291]; bisphenol A [PMID 29097150, 33670352]; cadmium atom [PMID 35301059, 37325564]; cobalt dichloride [PMID 19320972]; coumestrol [PMID 19167446]; cyclosporin A [PMID 21632981, 25562108]; dicrotophos [PMID 28302478]; dorsomorphin [PMID 27188386]; entinostat [PMID 27188386]; enzyme inhibitor [PMID 23301498]; folic acid [PMID 21867686, 25629700]; nickel atom [PMID 25583101]; sunitinib [PMID 31533062].
TBC1D24 is affected by valproic acid [PMID 23179753, 24935251, 26272509, 27188386, 29154799]; vorinostat [PMID 27188386].
TBC1D24 is in a complex with RORA.